Targeted delivery of a STING agonist to brain tumors using bioengineered protein nanoparticles for enhanced immunotherapy
Targeted delivery of a STING agonist to brain tumors using bioengineered protein nanoparticles for enhanced immunotherapy. Bin Wang, et al. Bioact Mater. 2022 Oct;16:232-248. PMC8965725, SF1

Schematic depiction of SR717@RGE-HFn NPs with a dual-targeting strategy for potent anti-glioma immune response. 3D model of the peptide-fused ferritin subunit and self-assembled peptide-HFn NPs were generated using Modellar (v 9.2) simulation software. For example, the RGE peptide fused to the ferritin subunit (blue) through a GGGT linker peptide was modeled based on the RGE peptide sequence (RGERPPR) and wtFH cage structure (PDB 2FHA). The peptide-engineered HFn NPs traverse the BBB through TfR1-mediated transcytosis. Once across the BBB, the tumor penetration peptide RGE facilitates deep penetration of NPs into the tumor tissue and effective homing of STING agonists to the glioma, leading to activation of the STING pathway.

Candidate Homo sapiens genes, from OCR of the figure and alias matching: NPS, IRF3, CGAS
Candidate Mus musculus genes, from OCR of the figure and alias matching: Nps, Irf3, Cgas
